Automatic matches of the figure's words to Homo sapiens gene names (unchecked): PTGS2, CTNNB1, IL1B, FOS

Caption: A schematic model showing that the DEGs in the older melanoma patients by recurrence status converge at the Wnt signaling pathway.
Paper: Age-related transcriptome changes in melanoma patients with tumor-positive sentinel lymph nodes. Derek S. Menefee, et al. Aging (Albany NY). 2020 Dec 31;12(24):24914-24939. PMC7803563, F1
Pathway figure: Schematic model showing that the DEGs in the older melanoma patients by recurrence status converge at the Wnt signaling pathway
